Relations of Homo sapiens PPP2R2D in Comparative Toxicogenomics Database, through Pathway Commons
Gene-to-gene relations here were derived automatically, often by joining two papers through a shared chemical. They need not mean that one gene acts on the other.

PPP2R2D has its expression controlled by NOG [PMID 27188386].
PPP2R2D is affected by 4,4'-sulfonyldiphenol [PMID 31601247]; CGP 52608 [PMID 28238834]; Copper [PMID 20971185, 30911355]; N(alpha)-methyl-L-tryptophan [PMID 31054353]; N,N,N',N'-tetrakis(2-pyridylmethyl)ethylenediamine [PMID 12756304]; Resveratrol [PMID 23557933]; aflatoxin B1 [PMID 27153756]; all-trans-retinoic acid [PMID 23724009]; benzo[a]pyrene [PMID 27901495]; benzo[a]pyrene diol epoxide I [PMID 19150397]; chelator [PMID 30911355]; disodium selenite [PMID 18175754]; dorsomorphin [PMID 27188386]; entinostat [PMID 27188386]; methyl methanesulfonate [PMID 23649840]; ozone [PMID 35430440]; quercetin [PMID 30152185]; valproic acid [PMID 19101580, 29154799]; vorinostat [PMID 27188386]; zinc sulfate [PMID 12756304].
PPP2R2D is in a complex with RORA.